# S-adenosyl-L-methionine:catechol O-methyltransferase
KEGG reaction R04301

[Equation]
S-Adenosyl-L-methionine + Dopamine <=> S-Adenosyl-L-homocysteine + 3-Methoxytyramine

[Compounds]
* S-Adenosyl-L-methionine (C00019, C15H22N6O5S)
* S-Adenosyl-L-homocysteine (C00021, C14H20N6O5S)
* Dopamine (C03758, C8H11NO2)
* 3-Methoxytyramine (C05587, C9H13NO2)

[Substrate-product pairs]
* S-Adenosyl-L-methionine / S-Adenosyl-L-homocysteine (RC00003)
* Dopamine / 3-Methoxytyramine (RC00392)

[Pathways]
* Tyrosine metabolism (map00350)
* Betalain biosynthesis (map00965)
* Metabolic pathways (map01100)

[Enzymes]
* catechol O-methyltransferase (EC 2.1.1.6)

[Orthologs]
* catechol O-methyltransferase (COMT, TOMT, K00545): human TOMT, COMT, LRTOMT

[Cross-references]
* RHEA: 72258
